hsa-miR-183-3p
Homo sapiens, miRTarBase

Content: experimentally tested microRNA to target interactions; genes are those of the organism named

Repressed targets with strong evidence (8):
- CCNB1 (cyclin B1): Immunohistochemistry (IHC), Luciferase reporter assay, qRT-PCR, Western blotting; PMID 31605132
- CRNDE (colorectal neoplasia differentially expressed): Immunohistochemistry (IHC), Luciferase reporter assay, qRT-PCR, Western blotting; PMID 31605132
- FOXP1 (forkhead box P1): Luciferase reporter assay, Western blotting, Immunohistochemistry (IHC); PMID 33139493
- GNG7 (G protein subunit gamma 7): Luciferase reporter assay, Western blotting, Immunohistochemistry (IHC); PMID 33139493
- HNRNPC (heterogeneous nuclear ribonucleoprotein C): PAR-CLIP, luciferasereporterassay; PMID 33474615
- PAX6 (paired box 6): Western blotting, Immunoprecipitaion (IP), qRT-PCR, Flow cytometry (site ACCAUUGUUGAUUGUAAAAAACCAUGCCAAAGCCUUUGU); PMID 32875669
- SCO2 (synthesis of cytochrome C oxidase 2): Immunoprecipitaion, Luciferase reporter assay, qRT-PCR, Western blot; PMID 26309161
- SIN3A (SIN3 transcription regulator family member A): Luciferase reporter assay, Western blotting, qRT-PCR (site AGUCUACCUUAGUGCCAU); PMID 35247910

Weak evidence from CLASH, PMID 23622248 (1):
CLIC1

Weak evidence from HITS-CLIP, PMID 19536157 (6):
TMEM67, A1CF, TRIM17, NRF1, RNF145, KCTD12

Weak evidence from HITS-CLIP, PMID 23313552 (2):
ZNF208, ZNF682

Weak evidence from HITS-CLIP, PMID 23824327 (9):
ESD FSTL4 KCNT2 NEGR1 OTOG PAQR5 PHACTR2 PROM1 TFDP2

Weak evidence from HITS-CLIP, PMID 27418678 (3):
- AFTPH (aftiphilin)
- IBA57 (iron-sulfur cluster assembly factor IBA57)
- SPTLC2 (serine palmitoyltransferase long chain base subunit 2)

Weak evidence from PAR-CLIP, PMID 20371350 (17):
KBTBD2, SRSF1, ARF6, ZNF254, TARDBP, CTNNB1, ZNF107, ITGB1, ACTR2, ZNF675, NDUFA12, DLX4, ZNF281, ZNF117, GPR137B, ZNF431, FAM3C

Weak evidence from PAR-CLIP, PMID 21572407 (13):
ADAMTS9, ANKRD27, ATP5MK, CLCN3, CLN8, CREBL2, DYNC1LI2, E2F3, GFPT1, HNRNPR, KIF23, PURA, ZNF267

Weak evidence from PAR-CLIP, PMID 22012620 (9):
CDK6, FEM1C, FNBP1, HNRNPA1, PLEK, RPRD2, SH3TC2, SOD2, XKR7

Weak evidence from PAR-CLIP, PMID 22100165 (32):
- CHMP1B (charged multivesicular body protein 1B)
- ENAH (ENAH actin regulator)
- WDR26 (WD repeat domain 26)
- LAMA2 (laminin subunit alpha 2)
- SREK1IP1 (SREK1 interacting protein 1)
- ZNF257 (zinc finger protein 257)
- ATP10D (ATPase phospholipid transporting 10D (putative))
- EPC2 (enhancer of polycomb 2)
- ARL4D (ARF like GTPase 4D)
- ANAPC1 (anaphase promoting complex subunit 1)
- ENDOU (endonuclease, poly(U) specific)
- SNRPD1 (small nuclear ribonucleoprotein D1 polypeptide)
- INTS8 (integrator complex subunit 8)
- RIOX2 (ribosomal oxygenase 2)
- NAMPT (nicotinamide phosphoribosyltransferase)
- TLCD5 (TLC domain containing 5)
- SMYD1 (SET and MYND domain containing 1)
- KLHL31 (kelch like family member 31)
- BDP1 (BDP1 general transcription factor IIIB subunit)
- DGKH (diacylglycerol kinase eta)
- CC2D1B (coiled-coil and C2 domain containing 1B)
- HEY2 (hes related family bHLH transcription factor with YRPW motif 2)
- N4BP2 (NEDD4 binding protein 2)
- WNT5A (Wnt family member 5A)
- CHST15 (carbohydrate sulfotransferase 15)
- SMYD2 (SET and MYND domain containing 2)
- OSBPL8 (oxysterol binding protein like 8)
- FAM241A (family with sequence similarity 241 member A)
- ZNF451 (zinc finger protein 451)
- ZNF99 (zinc finger protein 99)
- TFIP11 (tuftelin interacting protein 11)
- PFN4 (profilin family member 4)

Weak evidence from PAR-CLIP, PMID 22291592 (9):
- COQ10B (coenzyme Q10B)
- DEFB107A (defensin beta 107A)
- DEFB107B (defensin beta 107B)
- GABRB1 (gamma-aminobutyric acid type A receptor subunit beta1)
- HEMK2 (HemK methyltransferase 2, ETF1 glutamine and histone H4 lysine)
- KMT2A (lysine methyltransferase 2A)
- REPS1 (RALBP1 associated Eps domain containing 1)
- RNF213 (ring finger protein 213)
- SLC71A1 (solute carrier family 71 member 1)

Weak evidence from PAR-CLIP, PMID 23446348 (3):
CYSTM1 INCENP RAB5C

Weak evidence from PAR-CLIP, PMID 23592263 (7):
ZNF138 RAC1 DNAJB4 HMGB2 MYCBP XYLB SFXN1

Weak evidence from PAR-CLIP, PMID 24398324 (2):
BRD3, STARD13

Weak evidence from PAR-CLIP, PMID 27292025 (3):
SH3RF2, ATOX1, MTRNR2L8
